Multiple promising targets for regulating cancer metabolism
Cancer Metabolism: Strategic Diversion from Targeting Cancer Drivers to Targeting Cancer Suppliers. Soo-Youl Kim. Biomol Ther (Seoul). 2015 Mar;23(2):99-109. PMC4354324, F3

Multiple promising targets for regulating cancer metabolism. Targets for cancer metabolism are divided into two primary groups, including bio-catabolism (bio-energetics) and bio-anabolism. Although increased glycolysis, termed the Warburg effect, contributes to cancer growth through biomass production, the main energy source of cancer remains unknown. The inhibition of anabolism may induce cancer cell death. However, the mechanism of cell death is unclear. Notably, all targets are context-dependent and do not work for all cancers. Gln, glutamine; Glu, glutamate; LDH, lactate dehydrogenase; ME1, NADP-dependent malic enzyme; G6P, glucose-6-phosphate; R5P, ribose-5-phosphate; PPP, pentose phosphate pathway; Ser, serine; OAA, oxaloacetic acid; GLS1, kidney type glutaminase; TCA, tricarboxylic acid cycle, Kreb cycle; THF, tetrahydofolate; CPT, carnitine palmitoyltransferase; 3-PG, 3-phospho-glycerate; Gly, glycine; ACSS, acetyl CoA synthase; FASN, fatty acid synthase; ACLY, ATP-citrate lyase.

Automatic matches of the figure's words to Homo sapiens gene names (unchecked): ME1, FASN, ACLY
